Text mining of the figure suggests these Homo sapiens genes: PTEN, BID, BAD

Caption: Schematic illustration of phytochemicals targeting NFkB signaling pathway. Curcumin, EF24, Resveratrol and Genistein targets more than one signal transduction molecules in NFkB pathway and comprehensively affect NFkB dependent tumor progression.
Paper: Molecular basis of ‘hypoxic’ breast cancer cell radio-sensitization: phytochemicals converge on radiation induced Rel signaling. Sheeja Aravindan, et al. Radiat Oncol. 2013;8:46-46. PMC3599951, F5
Pathway figure: Phytochemicals targeting NFkB signaling pathway
